Regulon: GlcR regulon
Organism: Bifidobacterium bifidum NCIMB 41171
Source: RegPrecise 3
Regulator type: Transcription factor
Size: 2 genes in 1 operons
Method: comparative genomics reconstruction; positions are relative to the first gene's start codon
Biological process: Glucose utilization
Regulator family: BglG
Regulator locus tag: BbifN4_010100008012
Regulog: GlcR - Bifidobacteriaceae

Regulated operons:
- ptsG-glcR. Site: AGGGTTGCAAGTC-(5)-GACGCAAGACCTG at -123 (score 9.1). Genes: ptsG (BbifN4_010100008007): PTS system, glucose-specific IIABC component; glcR (BbifN4_010100008012): Glucose utilization antiterminator, BglG family.
